# DEK (DEK proto-oncogene)

Organism: Homo sapiens
Source: CollecTRI2
Regulator class: candidate transcription cofactor
Content: signed links from curated resources and from text mining of abstracts (ExTRI2); counts in brackets are statements of an increase or a decrease

Activated targets (28):
- GRM5 (glutamate metabotropic receptor 5): ExTRI2; PMID 35304174
- MCL1 (MCL1 apoptosis regulator, BCL2 family member): ExTRI2; PMID 19679545
- GSK3B (glycogen synthase kinase 3 beta): ExTRI2; PMID 28627610
- RHOA (ras homolog family member A): ExTRI2; PMID 23571382
- EGFR (epidermal growth factor receptor): ExTRI2; PMID 32020224
- VEGFA (vascular endothelial growth factor A): ExTRI2 (2 up, 0 down); PMID 26988756
- BCL2 (BCL2 apoptosis regulator): ExTRI2, TRRUST (2 up, 0 down); PMID 17685435, 28670979
- FOXO1 (forkhead box O1): ExTRI2; PMID 35941390
- SNAI1 (snail family transcriptional repressor 1): ExTRI2; PMID 32020224
- MYC (MYC proto-oncogene, bHLH transcription factor): ExTRI2 (3 up, 0 down); PMID 32020224, 37683398, 28670979
- VIM (vimentin): ExTRI2; PMID 32020224
- CCND1 (cyclin D1): ExTRI2; PMID 32020224
- APOE (apolipoprotein E): ExTRI2; PMID 12595566
- BDNF (brain derived neurotrophic factor): ExTRI2; PMID 35304174
- MMP7 (matrix metallopeptidase 7): ExTRI2; PMID 32020224
- STAT3 (signal transducer and activator of transcription 3): ExTRI2; PMID 35304174
- ELP3 (elongator acetyltransferase complex subunit 3): ExTRI2; PMID 28834425
- PCNA (proliferating cell nuclear antigen): ExTRI2; PMID 28834425
- MYL2 (myosin light chain 2): ExTRI2; PMID 23571382
- IRAK1 (interleukin 1 receptor associated kinase 1): ExTRI2; PMID 26527316
- OGT (O-linked N-acetylglucosamine (GlcNAc) transferase): ExTRI2; PMID 35356257
- CDH2 (cadherin 2): ExTRI2; PMID 32020224
- MTOR (mechanistic target of rapamycin kinase): ExTRI2 (3 up, 0 down); PMID 24073922, 35941390
- STAT5A (signal transducer and activator of transcription 5A): ExTRI2; PMID 35941390
- KRAS (KRas proto-oncogene, GTPase): ExTRI2; PMID 32020224
- CRMP1 (collapsin response mediator protein 1): ExTRI2; PMID 36115279
- IL6 (interleukin 6): ExTRI2; PMID 28423581
- CTNNB1 (catenin beta 1): ExTRI2 (3 up, 0 down); PMID 33868478, 33304240, 36067206

Repressed targets (17):
- BAX (BCL2 associated X, apoptosis regulator): ExTRI2; PMID 16894028
- CASP3 (caspase 3): ExTRI2; PMID 32736520
- CCL2 (C-C motif chemokine ligand 2): ExTRI2; PMID 16829531
- CDH1 (cadherin 1): ExTRI2 (0 up, 4 down); PMID 21317931, 32020224, 29115492
- FANCD2 (FA complementation group D2): ExTRI2; PMID 21653549
- KIF15 (kinesin family member 15): ExTRI2; PMID 34280614
- LEF1 (lymphoid enhancer binding factor 1): ExTRI2; PMID 27811057
- MAPT (microtubule associated protein tau): ExTRI2; PMID 36275000
- MFN2 (mitofusin 2): ExTRI2; PMID 36115279
- NFKBIA (NFKB inhibitor alpha): ExTRI2; PMID 16829531
- PRDX5 (peroxiredoxin 5): TRRUST, SIGNOR (0 up, 4 down); PMID 19229864
- PRDX6 (peroxiredoxin 6): ExTRI2 (0 up, 2 down); PMID 21472329
- PRX (periaxin): ExTRI2 (0 up, 2 down); PMID 21472329
- RELA (RELA proto-oncogene, NF-kB subunit): ExTRI2 (0 up, 2 down); PMID 22390170, 16829531
- SDC1 (syndecan 1): ExTRI2; PMID 28558048
- TGFB1 (transforming growth factor beta 1): ExTRI2; PMID 33124760
- TP53 (tumor protein p53): ExTRI2 (0 up, 2 down); PMID 28670979, 16894028

Targets with no sign in the literature, given a positive sign by the database's default rules (15):
- BIRC3 (baculoviral IAP repeat containing 3): ExTRI2, TRRUST; PMID 16829531
- CCNB2 (cyclin B2): ExTRI2; PMID 33755722
- CDKN1A (cyclin dependent kinase inhibitor 1A): ExTRI2; PMID 33755722
- CR2 (complement C3d receptor 2): ExTRI2; PMID 15908448
- CXCL8 (C-X-C motif chemokine ligand 8): ExTRI2, TRRUST; PMID 16829531, 28306668
- DDX21 (DExD-box helicase 21): ExTRI2; PMID 29082557
- HLA-DQA1 (major histocompatibility complex, class II, DQ alpha 1): ExTRI2; PMID 12823858
- HLA-DQB1 (major histocompatibility complex, class II, DQ beta 1): TRRUST; PMID 12823858
- IMPDH2 (inosine monophosphate dehydrogenase 2): ExTRI2; PMID 29082557
- KAT2B (lysine acetyltransferase 2B): ExTRI2; PMID 16696975
- MMP2 (matrix metallopeptidase 2): ExTRI2; PMID 31766266
- MMP9 (matrix metallopeptidase 9): ExTRI2; PMID 31766266
- NUP214 (nucleoporin 214): ExTRI2; PMID 34551474, 1549122
- RPL7A (ribosomal protein L7a): ExTRI2; PMID 29082557
- TOP1 (DNA topoisomerase I): ExTRI2; PMID 17524367
